EC 3.1.1.25: 1,4-lactonase (BRENDA) (part 1 of 4)
KEGG pathways: Aminobenzoate degradation; Ascorbate and aldarate metabolism; Galactose metabolism; Microbial metabolism in diverse environments; Polycyclic aromatic hydrocarbon degradation
MetaCyc pathways: D-galactose degradation II; L-ascorbate biosynthesis IV (animals, D-glucuronate pathway); L-ascorbate biosynthesis VI (plants, myo-inositol pathway); coumarin metabolism (to melilotic acid); cyclohexanol degradation; paraoxon degradation
BRENDA pathways: ascorbate metabolism

Protein in Homo sapiens: studied in [Fishbein 1966a, Fishbein 1966b, Hu 2009, Nguyen 2009, Renault 2010, Bayrak 2011, Rosenblat 2012, Tripathy 2017, Solmaz Avcikurt 2018, Arulkumar 2017, Bizon 2018, Zhang 2015, Perla-Kajan 2018, Le 2015]; PON1 (P27169) (variant Q192 and R192) [Billecke 2000]; PON3 (Q15166) [Lu 2005, Lu 2006, Liu 2008]; PON1 (P27169) [Gaidukov 2005, Khersonsky 2005, Khersonsky 2006, Gaidukov 2007, Tavori 2008, Rock 2008, Stoltz 2008, Bajaj 2014, Bajaj 2013]; PON1 (P27169), PON2 (Q15165), PON3 (Q15166) [Draganov 2005]
Natural substrates and products in Homo sapiens: PON1 is a lipolactonase that associates with HDL-apolipoprotein A-I and thereby plays a role in the prevention of atherosclerosis [Gaidukov 2007]; PON3 is not able to prevent macrophage oxidative stress, however, is able to retard macrophage-induced low-density lipoprotein oxidation [Liu 2008]; PON's native enzyme activity is as a lactonase, the lactonase function of PON1 can protect transgenic flies from lethal Pseudomonas aeruginosa infection [Stoltz 2008]; the active site of the enzyme is characterized by two distinct binding regions, the hydrophobic binding site for arylesters/lactones and the paraoxon binding site for phosphotriesters [Hu 2009]; homocysteine thiolactone + H2O -> ? [Bayrak 2011]
Substrates and products in Homo sapiens: gamma-butyrolactone + H2O <=> gamma-hydroxybutyrate [Fishbein 1966a, Fishbein 1966b]; gamma-caprolactone + H2O <=> gamma-hydroxycaproate [Fishbein 1966a]; gamma-octalactone + H2O <=> 4-hydroxyoctanoate [Fishbein 1966a]; gamma-valerolactone + H2O <=> gamma-hydroxyvalerate [Fishbein 1966a]; 3-hydroxyoctanoate + H2O -> ? [Fishbein 1966b]; gamma-caprolactone + H2O -> gamma-hydroxycaproate [Fishbein 1966b]; gamma-octalactone + H2O -> 4-hydroxyoctanoate [Fishbein 1966b]; gamma-valerolactone + H2O -> gamma-hydroxyvalerate [Fishbein 1966b]; (1R,5S)-oxabicyclooctenone + H2O -> ? (enzyme variant Q192: 0.82% of the activity with phenyl acetate (cf. EC 3.1.1.2), enzyme variant R192: 0.75% of the activity with phenyl acetate (cf. EC 3.1.1.2)) [Billecke 2000]; (1S,5R)-oxabicyclooctenone + H2O -> ? (enzyme variant Q192: 1.67% of the activity with phenyl acetate (cf. EC 3.1.1.2), enzyme variant R192: 2.92% of the activity with phenyl acetate (cf. EC 3.1.1.2)) [Billecke 2000]; (R)-alpha-hydroxy-gamma-butyrolactone + H2O -> (R)-2-hydroxybutyric acid (enzyme variant Q192: 0.88% of the activity with phenyl acetate (cf. EC 3.1.1.2), enzyme variant R192: 3.95% of the activity with phenyl acetate (cf. EC 3.1.1.2)) [Billecke 2000]; (R)-dihydro-5-(hydroxymethyl)-2(3H)-furanone + H2O -> ? (enzyme variant Q192: 1.23% of the activity with phenyl acetate (cf. EC 3.1.1.2), enzyme variant R192: 3.29% of the activity with phenyl acetate (cf. EC 3.1.1.2)) [Billecke 2000]; (S)-alpha-hydroxy-gamma-butyrolactone + H2O -> (S)-2-hydroxybutyric acid (enzyme variant Q192: 8.14% of the activity with phenyl acetate (cf. EC 3.1.1.2), enzyme variant R192: 19.6% of the activity with phenyl acetate (cf. EC 3.1.1.2)) [Billecke 2000]; (S)-beta-hydroxy-gamma-butyrolactone + H2O -> (S)-3-hydroxybutyric acid (enzyme variant Q192: 0.6% of the activity with phenyl acetate (cf. EC 3.1.1.2), enzyme variant R192: 0.76% of the activity with phenyl acetate (cf. EC 3.1.1.2)) [Billecke 2000]; (S)-dihydro-5-(hydroxymethyl)-2(3H)-furanone + H2O -> ? (enzyme variant Q192: 0.78% of the activity with phenyl acetate (cf. EC 3.1.1.2), enzyme variant R192: 1.12% of the activity with phenyl acetate (cf. EC 3.1.1.2)) [Billecke 2000]; 2-coumaranone + H2O -> (2-hydroxyphenyl)acetic acid (enzyme variant Q192: 18.3% of the activity with phenyl acetate (cf. EC 3.1.1.2), enzyme variant R192: 13.5% of the activity with phenyl acetate (cf. EC 3.1.1.2)) [Billecke 2000]; 4-(1-propenyloxymethyl)-1,3-dioxolan-2-one + H2O -> ? (enzyme variant Q192: 2.23% of the activity with phenyl acetate (cf. EC 3.1.1.2), enzyme variant R192: 2.52% of the activity with phenyl acetate (cf. EC 3.1.1.2)) [Billecke 2000]
Substrates and products in Homo sapiens: alpha-angelicalactone + H2O -> ? (enzyme variant Q192: 19.9% of the activity with phenyl acetate (cf. EC 3.1.1.2), enzyme variant R192: 14.8% of the activity with phenyl acetate (cf. EC 3.1.1.2)) [Billecke 2000]; alpha-bromo-gamma-butyrolactone + H2O -> 2-bromobutyric acid (enzyme variant Q192: 47.2% of the activity with phenyl acetate (cf. EC 3.1.1.2), enzyme variant R192: 40.8% of the activity with phenyl acetate (cf. EC 3.1.1.2)) [Billecke 2000]; beta-hydroxybutyrolactone + H2O -> ? (enzyme variant Q192: 3.83% of the activity with phenyl acetate (cf. EC 3.1.1.2), enzyme variant R192: 7.53% of the activity with phenyl acetate (cf. EC 3.1.1.2)) [Billecke 2000]; delta-decanolactone + H2O -> 5-hydroxydecanoic acid (enzyme variant Q192: 9.65% of the activity with phenyl acetate (cf. EC 3.1.1.2), enzyme variant R192: 12.8% of the activity with phenyl acetate (cf. EC 3.1.1.2)) [Billecke 2000]; delta-valerolactone + H2O -> 5-hydroxypentanoic acid (enzyme variant Q192: 75.4% of the activity with phenyl acetate (cf. EC 3.1.1.2), enzyme variant R192: 71.0% of the activity with phenyl acetate (cf. EC 3.1.1.2)) [Billecke 2000]; dihydrocoumarin + H2O -> 3-(2-hydroxyphenyl)propanoic acid (enzyme variant Q192: 14.3% of the activity with phenyl acetate (cf. EC 3.1.1.2), enzyme variant R192: 17% of the activity with phenyl acetate (cf. EC 3.1.1.2)) [Billecke 2000]; epsilon-caprolactone + H2O -> 6-hydroxyhexanoic acid (enzyme variant Q192: 14.8% of the activity with phenyl acetate (cf. EC 3.1.1.2), enzyme variant R192: 25.7% of the activity with phenyl acetate (cf. EC 3.1.1.2)) [Billecke 2000]; gamma-butyrolactone + H2O -> 4-hydroxybutyric acid (enzyme variant Q192: 2.46% of the activity with phenyl acetate (cf. EC 3.1.1.2), enzyme variant R192: 9.05% of the activity with phenyl acetate (cf. EC 3.1.1.2)) [Billecke 2000]; gamma-decanolactone + H2O -> 4-hydroxydecanoic acid (enzyme variant Q192: 12.4% of the activity with phenyl acetate (cf. EC 3.1.1.2), enzyme variant R192: 19.0% of the activity with phenyl acetate (cf. EC 3.1.1.2)) [Billecke 2000]; gamma-thiobutyrolactone + H2O -> ? [Billecke 2000]; gamma-valerolactone + H2O -> 4-hydroxypentanoic acid (enzyme variant Q192: 7.28% of the activity with phenyl acetate (cf. EC 3.1.1.2), enzyme variant R192: 6.97% of the activity with phenyl acetate (cf. EC 3.1.1.2)) [Billecke 2000]; homogentisic acid lactone + H2O -> homogentisic acid (enzyme variant Q192: 44% of the activity with phenyl acetate (cf. EC 3.1.1.2), enzyme variant R192: 49.7% of the activity with phenyl acetate (cf. EC 3.1.1.2)) [Billecke 2000]
Substrates and products in Homo sapiens: lovastatin + H2O -> ? (activity with enzyme variant Q192 and R192) [Billecke 2000]; mevastatin + H2O -> ? (activity with enzyme variant Q192 and R192) [Billecke 2000]; enzyme protein also shows activities of paraoxonase (EC 3.1.8.1) and arylesterase (EC 3.1.1.2) [Billecke 2000]; propylene carbonate + H2O -> ? (enzyme variant Q192: 5.02% of the activity with phenyl acetate (cf. EC 3.1.1.2), enzyme variant R192: 8.8% of the activity with phenyl acetate (cf. EC 3.1.1.2)) [Billecke 2000]; simvastatin + H2O -> ? (activity with enzyme variant Q192 and R192) [Billecke 2000]; spironolactone + H2O -> ? (activity with enzyme variant Q192 and R192) [Billecke 2000]; undecano-gamma-lactone + H2O -> 4-hydroxyundecanoic acid (enzyme variant Q192: 11.8% of the activity with phenyl acetate (cf. EC 3.1.1.2), enzyme variant R192: 12.7% of the activity with phenyl acetate (cf. EC 3.1.1.2)) [Billecke 2000]; dihydrocoumarin + H2O -> 3-(2-hydroxyphenyl)propanoic acid [Lu 2005, Khersonsky 2005, Khersonsky 2006, Draganov 2005, Lu 2006, Tavori 2008, Arulkumar 2017, Bizon 2018]; the enzyme can delay and inhibit low-density lipoprotein oxidation in a dose-dependent manner [Lu 2005]; delta-valerolactone + H2O -> 5-hydroxypentanoic acid [Gaidukov 2005, Khersonsky 2005, Khersonsky 2006, Draganov 2005, Nguyen 2009, Bajaj 2014, Bajaj 2013]; gamma-dodecanoic lactone + H2O -> 4-hydroxydodecanoic acid [Gaidukov 2005]; 4-methoxyphenyl acetate + H2O -> 4-methoxyphenol + acetate [Khersonsky 2005]; delta-nonalactone + H2O -> 5-hydroxynonanoic acid [Khersonsky 2005, Draganov 2005]; ethyl acetate + H2O -> ethanol + acetate [Khersonsky 2005]; gamma-butyrolactone + H2O -> 4-hydroxybutanoic acid [Khersonsky 2005, Tavori 2008]; gamma-caprolactone + H2O -> 4-hydroxyhexanoic acid [Khersonsky 2005, Khersonsky 2006]; gamma-dodecanoic acid lactone + H2O -> 4-hydroxydodecanoic acid [Khersonsky 2005]; gamma-heptanolide + H2O -> 4-hydroxyheptanoic acid [Khersonsky 2005]; gamma-nonanoic acid lactone + H2O -> 4-hydroxynonanoic acid [Khersonsky 2005]; gamma-undecanoic acid lactone + H2O -> 4-hydroxyundecanoic acid [Khersonsky 2005]; pantoyl lactone + H2O -> 2,4-dihydroxy-3,3-dimethylbutanoic acid [Khersonsky 2005]; 5-(thiobutyl)butyrolactone + H2O -> ? (the lactonase and the esterase activity of PON1 is mediated by the His115-His134) [Khersonsky 2006]; gamma-nonalactone + H2O -> 4-hydroxynonanoic acid [Khersonsky 2006, Draganov 2005]; 2-coumaranone + H2O -> (2-hydroxyphenyl)acetic acid [Draganov 2005, Renault 2010]
Substrates and products in Homo sapiens: 5-hydroxy-(6E,8Z,11Z,14Z)-eicosatetraenoic acid 1,5-lactone + H2O -> 5-hydroxy-(6E,8Z,11Z,14Z)-eicosatetraenoic acid [Draganov 2005]; 5-hydroxy-6E,8Z,11Z,14Z-eicosatetraenoic acid 1,5-lactone + H2O -> 5-hydroxy-6E,8Z,11Z,14Z-eicosatetraenoic acid [Draganov 2005]; alpha-angelicalactone + H2O -> 4-hydroxy-pent-3-enoic acid [Draganov 2005]; alpha-angelicalactone + H2O -> 4-hydroxypent-3-enoic acid [Draganov 2005]; canrenone + H2O -> ? (not hydrolyzed by PON1 (P27169 (UniProt)) and PON2 (Q15165 (UniProt))) [Draganov 2005]; delta-decanolactone + H2O -> 5-hydroxydecanoic acid [Draganov 2005]; delta-hexalactone + H2O -> 5-hydroxyhexanoic acid [Draganov 2005]; delta-tetradecanolactone + H2O -> 5-hydroxytetradecanoic acid [Draganov 2005]; delta-undecanolactone + H2O -> 5-hydroxyundecanoic acid [Draganov 2005]; DL-3-oxo-hexanoyl-homoserine lactone + H2O -> DL-3-oxo-hexanoyl-homoserine [Draganov 2005]; DL-3-oxo-hexanoylhomoserine lactone + H2O -> DL-3-oxo-hexanoylhomoserine [Draganov 2005]; DL-dodecanoyl-homoserine lactone + H2O -> DL-dodecanoyl-homoserine [Draganov 2005]; DL-dodecanoylhomoserine lactone + H2O -> DL-dodecanoylhomoserine [Draganov 2005]; DL-heptanoyl-homoserine lactone + H2O -> DL-heptanoyl-homoserine [Draganov 2005]; DL-heptanoylhomoserine lactone + H2O -> DL-heptanoylhomoserine [Draganov 2005]; DL-tetradecanoyl-homoserine lactone + H2O -> DL-tetradecanoyl-homoserine [Draganov 2005]; DL-tetradecanoylhomoserine lactone + H2O -> DL-tetradecanoyl-homoserine [Draganov 2005]; DL-tetradecanoylhomoserine lactone + H2O -> DL-tetradecanoylhomoserine [Draganov 2005]; gamma-butyrolactone + H2O -> 4-hydroxy-butyric acid [Draganov 2005]; gamma-butyrolactone + H2O -> 4-hydroxybutyric acid [Draganov 2005]; gamma-decanolactone + H2O -> 4-hydroxydecanoic acid [Draganov 2005]; gamma-heptalactone + H2O -> 4-hydroxyheptanoic acid [Draganov 2005]; gamma-hexalactone + H2O -> 4-hydroxyhexanoic acid [Draganov 2005]; gamma-octalactone + H2O -> 4-hydroxyoctanoic acid [Draganov 2005]; gamma-phenyl-gamma-butyrolactone + H2O -> 4-hydroxy-4-phenyl-butanoic acid [Draganov 2005]; gamma-phenyl-gamma-butyrolactone + H2O -> 4-hydroxy-4-phenylbutanoic acid [Draganov 2005]; gamma-undecanolactone + H2O -> 4-hydroxyundecanoic acid [Draganov 2005]; gamma-valerolactone + H2O -> 4-hydroxypentanoic acid [Draganov 2005]; homogentisic acid lactone + H2O -> homogentisic acid [Draganov 2005]; lovastatin + H2O -> ? (not hydrolyzed by PON1 (P27169 (UniProt)) and PON2 (Q15165 (UniProt))) [Draganov 2005]
Substrates and products in Homo sapiens: no activity with homogentisic acid lactone and DL-3-oxo-hexanoyl-homoserine lactone [Draganov 2005]; no activity with lovastatin, spironolactone or canrenone [Draganov 2005]; no activity with lovastatin, spironolactone, canrenone, homogentisic acid lactone, gamma-butyrolactone, gamma-valerolactone, gamma-hexalactone, gamma-heptalactone, gamma-octalactone, gamma-nonalactone, gamma-decanolactone, gamma-undecanolactone, alpha-angelicalactone, delta-valerolactone, delta-hexalactone, delta-nonalactone, delta-decanolactone, delta-undecanolactone, delta-tetradecanolactone [Draganov 2005]; spironolactone + H2O -> ? (not hydrolyzed by PON1 (P27169 (UniProt)) and PON2 (Q15165 (UniProt))) [Draganov 2005]; rhPON3 can effectively delay and inhibit oxidation of high density lipoprotein in vitro [Lu 2006]; phenyl acetate + H2O -> ? [Lu 2006]; 7-O-diethyl phosphoryl 3-cyano 4-methyl 7-hydroxycoumarin + H2O -> ? [Gaidukov 2007]; (1R,5S)-oxabicyclooctenone + H2O -> ? [Tavori 2008]; (1S,5R)-oxabicyclooctenone + H2O -> ? [Tavori 2008]; 1,3-benzoxazol-2-one + H2O -> ? [Tavori 2008]; alpha-angelica lactone + H2O -> ? [Tavori 2008]; beta-hydroxybutyrolactone + H2O -> ? [Tavori 2008]; delta-decanolactone + H2O -> ? [Tavori 2008]; delta-dodecanolactone + H2O -> ? [Tavori 2008]; delta-hexalactone + H2O -> ? [Tavori 2008]; delta-nonalactone + H2O -> 5-hydroxynonanoate [Tavori 2008]; delta-undecatiolactone + H2O -> ? [Tavori 2008]; delta-valerolactone + H2O -> ? [Tavori 2008, Hu 2009]; epsilon-caprolactone + H2O -> ? [Tavori 2008]; gamma -nonalactone + H2O -> ? [Tavori 2008]; gamma-decanolactone + H2O -> ? [Tavori 2008]; gamma-heptalactone + H2O -> ? [Tavori 2008]; gamma-hexalactone + H2O -> ? [Tavori 2008]; gamma-octalactone + H2O -> ? [Tavori 2008]; gamma-undecanolactone + H2O -> ? [Tavori 2008, Hu 2009]; gamma-valerolactone + H2O -> ? [Tavori 2008]; homogenestic acid lactone + H2O -> ? [Tavori 2008]; dihydrocoumarin + H2O -> 3-(2-hydroxyphenyl)-propionic acid (weak activity) [Rock 2008]; contains arylesterase, paraoxonase, and lactonase activities [Rock 2008]; thiobutyl butyrolactone + H2O -> ? [Rock 2008]; gamma-butyrolactone + H2O -> ? [Hu 2009]; the enzyme is most likely a lactonase, whereas the phosphotriesterase and esterase activities can be categorized as accidental [Hu 2009]; homocysteinthiolactone + H2O -> (2S)-2-aminobutanethioic S-acid [Bajaj 2013]; N-oxododecanoyl-DL-homoserine lactone + H2O -> ? [Bajaj 2013]; delta valerolactone + H2O -> 5-hydroxypentanoic acid [Tripathy 2017]
Substrates and products in Homo sapiens: homocysteinethiolactone + H2O -> homocysteine [Tripathy 2017]; N-oxodecanoyl-DL-homoserine lactone + H2O -> N-(3-oxodecanoyl)homoserine [Tripathy 2017]; dihydrocoumarin + H2O -> 3-(2-hydroxyphenyl)-propionic acid [Solmaz Avcikurt 2018]; 5-thiobutyl butyrolactone + H2O -> 4-(butylsulfanyl)-4-hydroxybutanoic acid [Zhang 2015]; 7-O-diethylphosphoryl-3-cyano-4-methyl-7-hydroxycoumarin + H2O -> (2Z)-2-cyano-3-[4-[(diethoxyphosphoryl)oxy]-2-hydroxyphenyl]but-2-enoic acid [Zhang 2015]; homocysteine thiolactone + H2O -> ? [Perla-Kajan 2018]; (R)-gamma-valerolactone + H2O -> 4-hydroxypentanoic acid [Le 2015]; gamma-butyrolactone + H2O -> 4-hydroxybutanoate [Le 2015]
Metals and ions in Homo sapiens: Ca2+ (activates, hydrolysis is maximal at 0.01 mM , lactonization is maximal with 10 mM) [Fishbein 1966b]; Ca2+ (required for activity) [Billecke 2000]; Ca2+ (Asp269 and Glu53 participate in the ligation of catalytic Ca2+) [Khersonsky 2006]; Ca2+ (dependent on) [Tavori 2008]; Ca2+ (contains Ca2+) [Hu 2009]; Ca2+ (required for the catalysis. Shows a slight protection of 10% at 5 mM on ascorbate/Cu2+-induced inactivation of lactonase activity) [Nguyen 2009]; Ca2+ (is essential for activity and stability of lactonase, modulates oligomeric state) [Renault 2010]; Ca2+ (2 mM used in assay conditions) [Arulkumar 2017]; Ca2+ (the enzyme has two Ca2+ binding sites) [Bizon 2018]; Ca2+ (4.5 mM used in assay conditions) [Le 2015]
Activators (+) in Homo sapiens: dilauroyl phosphatidylcholine (stimulates activity of enzyme variants Q192 and R192) [Billecke 2000]; apolipoprotein apoA-I (only apolipoprotein apoA-I is capable of stimulating the lactonase activity, while apoA-IV and apoA-II have almost no effect) [Gaidukov 2005]; pomegranate juice and pomegranate polyphenol extract (from variety Wonderful) consumption contributes to PON1 stabilization, increased association with high density lipoprotein, and enhanced catalytic activity [Rock 2008]; binding of human phosphate binding protein amends the size of the oligomeric states and exerts a stabilizing effect on the activity [Renault 2010]; phosphate (maintains activity, modulates oligomeric state) [Renault 2010]
Inhibitors (-) in Homo sapiens: EDTA [Fishbein 1966a]; PCMB (0.1 mM) [Fishbein 1966a]; Mg2+ (only inhibition of hydrolytic activity without affecting its lactonizing function) [Fishbein 1966b]; Mg2+ (activity is strongly reduced when Ca2+ is removed from the purified enzyme and replaced by Mg2+) [Billecke 2000]; Zn2+ (activity is strongly reduced when Ca2+ is removed from the purified enzyme and replaced by Zn2+) [Billecke 2000]; EDTA (0.005-0.01 mM) [Lu 2005]; PMSF (1 mM) [Lu 2005]; nitrilotriacetic acid [Rock 2008]; ascorbate (ascorbate/Cu2+ system is the most potent in inactivating the lactonase activity (by 90%). Cu2+ remarkably enhances the inactivation in the presence of ascorbate. Ascorbate/Cu2+ (0.5 mM/0.001 mM) system shows ca. 95% inactivation. Ascorbate/Cu2+-mediated inactivation of lactonase activity is prevented by catalase (90%), oleic acid (73% at 0.01 mM) and dioleoylphosphatidylcholine (68% at 0.1 mM). Ascorbate/Fe2+ (0.5 mM/0.002 mM) system shows 20% inactivation) [Nguyen 2009]; Cu2+ (inhibits in a concentration-dependent manner. Cu2+ alone inhibits the lactonase activity by 30% at concentrations as low as 0.001 mM. Ascorbate/Cu2+ system is the most potent in inactivating the lactonase activity (by 90%). Cu2+ remarkably enhances the inactivation in the presence of ascorbate. Ascorbate/Cu2+ (0.5 mM/0.001 mM) system shows ca. 95% inactivation. Ascorbate/Cu2+-mediated inactivation of lactonase activity is prevented by catalase (90%), oleic acid (73% at 0.01 mM) and dioleoylphosphatidylcholine (68% at 0.1 mM)) [Nguyen 2009]; Fe2+ (ascorbate/Fe2+ (0.5 mM/0.002 mM) system shows 20% inactivation. Fe2+ alone shows no inhibition) [Nguyen 2009]; neither ascorbate alone nor Mn2+, Zn2+, Co2+ or 3-morpholinosydnoimine cause a significant loss of lactonase activity [Nguyen 2009]; sodium hypochlorite (at 1 mM and 10 mM causes approximately 18 and 34% decrease in lactonase activity, respectively) [Nguyen 2009]; 2-hydroxyquinoline [Renault 2010]; high density lipoprotein (incubation of serum or high density lipoprotein from healthy subjects with very low density lipoprotein significantly decreases serum paraoxonase 1 lactonase or arylesterase activities by up to 11% or 24%, and HDL-associated paraoxonase 1 lactonase or arylesterase activities by up to 32% or 46%, respectively) [Rosenblat 2012]; very low density lipoprotein (inhibits recombinant paraoxonase 1 lactonase or arylesterase activities by up to 20% or 42%, respectively) [Rosenblat 2012]; EDTA (complete inhibition of phenyl acetate hydrolyzing activity) [Bajaj 2013]
Inhibitors (-) in Homo sapiens: 2-hydroxyquinoline (specific inhibitor) [Tripathy 2017]; diclofenac sodium (diclofenac sodium in 0.845 mM dose during 6-12 h of incubation results in a significant decline in the lactonase activity) [Solmaz Avcikurt 2018]; tenoxicam (tenoxicam in 0.74mM dose during 6 h of incubation results in a significant decline in the lactonase activity) [Solmaz Avcikurt 2018]; CdCl2 (77.7% residual activity after 24 h in the presence of 0.02 mg/ml CdCl2) [Bizon 2018]; D-penicillamine (32.4% residual activity after 24 h in the presence of 0.2 mg/ml D-penicillamine) [Bizon 2018]; EDTA (50.3% residual activity after 24 h in the presence of 0.05 mg/ml EDTA) [Bizon 2018]
KM in Homo sapiens: 0.9 mM for Gamma-caprolactone [Fishbein 1966b]; 1.3 mM for Gamma-octalactone [Fishbein 1966b]; 3.3 mM for gamma-valerolactone [Fishbein 1966b]; 4.5 mM for 3-hydroxyoctanoate [Fishbein 1966b]; 9 mM for Gamma-hydroxyvalerate [Fishbein 1966b]; 10.4 mM for Gamma-hydroxyvalerate [Fishbein 1966b]; 13.3 mM for gamma-butyrolactone [Fishbein 1966b]; 0.013 mM for dihydrocoumarin (25°C, enzyme variant R192) [Billecke 2000]; 0.013 mM for 2-coumaranone (25°C, enzyme variant R192) [Billecke 2000]; 0.02 mM for 2-coumaranone (25°C, enzyme variant Q192) [Billecke 2000]; 0.022 mM for dihydrocoumarin (25°C, enzyme variant Q192) [Billecke 2000]; 0.45 mM for Homogentisic acid lactone (25°C, enzyme variant R192) [Billecke 2000]; 0.52 mM for Homogentisic acid lactone (25°C, enzyme variant Q192) [Billecke 2000]; 2.8 mM for gamma-thiobutyrolactone (25°C, enzyme variant Q192) [Billecke 2000]; 3.5 mM for gamma-thiobutyrolactone (25°C, enzyme variant R192) [Billecke 2000]; 5.3 mM for gamma-butyrolactone (25°C, enzyme variant R192) [Billecke 2000]; 15 mM for gamma-butyrolactone (25°C, enzyme variant Q192) [Billecke 2000]; 0.84 mM for dihydrocoumarin (pH 8.0, 37°C) [Lu 2005]; 0.3 mM for gamma-dodecanoic lactone (pH 8.3, activity buffer with 0.01 mM apolipoprotein apoA-I rHDL) [Gaidukov 2005]; 0.5 mM for delta-valerolactone (pH 8.3, activity buffer with 0.01 mM apolipoprotein apoA-I rHDL) [Gaidukov 2005]; 0.7 mM for gamma-dodecanoic lactone (pH 8.3, activity buffer with 0.1% tergitol) [Gaidukov 2005]; 0.9 mM for delta-valerolactone (pH 8.3, activity buffer with 0.1% tergitol) [Gaidukov 2005]; 1 mM for delta-valerolactone (pH 8.3, activity buffer) [Gaidukov 2005]; 0.129 mM for dihydrocoumarin (pH 8.0) [Khersonsky 2005]; 0.22 mM for gamma-dodecanoic acid lactone (pH 8.0) [Khersonsky 2005]; 0.39 mM for gamma-nonanoic acid lactone (pH 8.0) [Khersonsky 2005]; 0.57 mM for delta-valerolactone (pH 8.0) [Khersonsky 2005]; 0.58 mM for gamma-heptanolide (pH 8.0) [Khersonsky 2005]; 0.6 mM for gamma-undecanoic acid lactone (pH 8.0) [Khersonsky 2005]; 0.812 mM for delta-nonalactone (pH 8.0) [Khersonsky 2005]; 1 mM for Gamma-caprolactone (pH 8.0) [Khersonsky 2005]; 4.3 mM for pantoyl lactone (pH 8.0) [Khersonsky 2005]; 21 mM for gamma-butyrolactone (pH 8.0) [Khersonsky 2005]; 0.27 mM for 5-(thiobutyl)butyrolactone (pH 8.0, wild-type enzyme) [Khersonsky 2006]; 0.39 mM for gamma-nonalactone (pH 8.0, wild-type enzyme) [Khersonsky 2006]; 0.57 mM for delta-valerolactone (pH 8.0, wild-type enzyme) [Khersonsky 2006]
KM in Homo sapiens: 0.68 mM for 5-(thiobutyl)butyrolactone (pH 8.0, mutant enzyme H134Q) [Khersonsky 2006]; 0.89 mM for gamma-nonalactone (pH 8.0, mutant enzyme H134Q) [Khersonsky 2006]; 0.95 mM for delta-valerolactone (pH 8.0, mutant enzyme H134Q) [Khersonsky 2006]; 1 mM for Gamma-caprolactone (pH 8.0, wild-type enzyme) [Khersonsky 2006]; 1.54 mM for gamma-nonalactone (pH 8.0, mutant enzyme H115Q) [Khersonsky 2006]; 1.6 mM for 5-(thiobutyl)butyrolactone (pH 8.0, mutant enzyme H115Q) [Khersonsky 2006]; 1.83 mM for 5-(thiobutyl)butyrolactone (pH 8.0, mutant enzyme H115Q/H134Q) [Khersonsky 2006]; 2.97 mM for Gamma-caprolactone (pH 8.0, mutant enzyme H134Q) [Khersonsky 2006]; 3.8 mM for Gamma-caprolactone (pH 8.0, mutant enzyme H115Q) [Khersonsky 2006]; 8.5 mM for delta-valerolactone (pH 8.0, mutant enzyme H115Q) [Khersonsky 2006]; 0.83 mM for phenyl acetate (pH 8.0, 37°C) [Lu 2006]; 0.57 mM for delta-valerolactone (recombinant enzyme) [Hu 2009]; 0.6 mM for gamma-undecanoiclactone (recombinant enzyme) [Hu 2009]; 21 mM for gamma-butyrolactone (recombinant enzyme) [Hu 2009]; 21.2 mM for homocysteine thiolactone (isozyme 192R, in 50 mM HEPES (pH 7.4), 37°C) [Bayrak 2011]; 23.5 mM for homocysteine thiolactone (isozyme 192Q, in 50 mM HEPES (pH 7.4), 37°C) [Bayrak 2011]; 0.4 mM for delta-valerolactone (mutant H115W, pH 8.3, 25°C) [Bajaj 2014]; 0.5 mM for delta-valerolactone (mutant H115W/R192K, pH 8.3, 25°C) [Bajaj 2014]; 1.5 mM for delta-valerolactone (wild-type, pH 8.3, 25°C) [Bajaj 2014]; 1.316 mM for (R)-gamma-valerolactone (at pH 7.0 and 30°C) [Le 2015]; 36.8 mM for gamma-butyrolactone (at pH 7.0 and 30°C) [Le 2015]
kcat in Homo sapiens: 34 s-1 for gamma-dodecanoic lactone (pH 8.3, activity buffer with 0.1% tergitol) [Gaidukov 2005]; 94 s-1 for delta-valerolactone (pH 8.3, activity buffer) [Gaidukov 2005]; 101 s-1 for gamma-dodecanoic lactone (pH 8.3, activity buffer with 0.01 mM apolipoprotein apoA-I rHDL) [Gaidukov 2005]; 156 s-1 for delta-valerolactone (pH 8.3, activity buffer with 0.1% tergitol) [Gaidukov 2005]; 632 s-1 for delta-valerolactone (pH 8.3, activity buffer with 0.01 mM apolipoprotein apoA-I rHDL) [Gaidukov 2005]; 11.9 s-1 for pantoyl lactone (pH 8.0) [Khersonsky 2005]; 26.4 s-1 for gamma-dodecanoic acid lactone (pH 8.0) [Khersonsky 2005]; 31 s-1 for gamma-nonanoic acid lactone (pH 8.0) [Khersonsky 2005]; 34 s-1 for gamma-heptanolide (pH 8.0) [Khersonsky 2005]; 39 s-1 for 4-methoxy phenyl acetate (pH 8.0) [Khersonsky 2005]; 44 s-1 for Gamma-caprolactone (pH 8.0) [Khersonsky 2005]; 48 s-1 for delta-nonalactone (pH 8.0) [Khersonsky 2005]; 62 s-1 for gamma-undecanoic acid lactone (pH 8.0) [Khersonsky 2005]; 111 s-1 for gamma-butyrolactone (pH 8.0) [Khersonsky 2005]; 152 s-1 for dihydrocoumarin (pH 8.0) [Khersonsky 2005]; 210 s-1 for delta-valerolactone (pH 8.0) [Khersonsky 2005]; 0.38 s-1 for gamma-nonalactone (pH 8.0, mutant enzyme H115Q) [Khersonsky 2006]; 1.74 s-1 for 5-(thiobutyl)butyrolactone (pH 8.0, mutant enzyme H115Q/H134Q) [Khersonsky 2006]; 2.27 s-1 for Gamma-caprolactone (pH 8.0, mutant enzyme H115Q) [Khersonsky 2006]; 5.57 s-1 for gamma-nonalactone (pH 8.0, mutant enzyme H134Q) [Khersonsky 2006]; 7.5 s-1 for 5-(thiobutyl)butyrolactone (pH 8.0, mutant enzyme H115Q) [Khersonsky 2006]; 19.4 s-1 for 5-(thiobutyl)butyrolactone (pH 8.0, mutant enzyme H134Q) [Khersonsky 2006]; 25 s-1 for Gamma-caprolactone (pH 8.0, mutant enzyme H134Q) [Khersonsky 2006]; 31 s-1 for gamma-nonalactone (pH 8.0, wild-type enzyme) [Khersonsky 2006]; 40 s-1 for delta-valerolactone (pH 8.0, mutant enzyme H134Q) [Khersonsky 2006]; 44 s-1 for Gamma-caprolactone (pH 8.0, wild-type enzyme) [Khersonsky 2006]; 69.4 s-1 for delta-valerolactone (pH 8.0, mutant enzyme H115Q) [Khersonsky 2006]; 116 s-1 for 5-(thiobutyl)butyrolactone (pH 8.0, wild-type enzyme) [Khersonsky 2006]; 210 s-1 for delta-valerolactone (pH 8.0, wild-type enzyme) [Khersonsky 2006]; 62 s-1 for gamma-undecanoiclactone (recombinant enzyme) [Hu 2009]; 111 s-1 for gamma-butyrolactone (recombinant enzyme) [Hu 2009]; 210 s-1 for delta-valerolactone (recombinant enzyme) [Hu 2009]; 0.5 s-1 for delta-valerolactone (mutant H115W, pH 8.3, 25°C) [Bajaj 2014]
kcat in Homo sapiens: 0.9 s-1 for delta-valerolactone (mutant H115W/R192K, pH 8.3, 25°C) [Bajaj 2014]; 29.8 s-1 for delta-valerolactone (wild-type, pH 8.3, 25°C) [Bajaj 2014]; 36.621 s-1 for (R)-gamma-valerolactone (at pH 7.0 and 30°C) [Le 2015]; 147.209 s-1 for gamma-butyrolactone (at pH 7.0 and 30°C) [Le 2015]
kcat/KM in Homo sapiens: 1.3 mM-1 s-1 for 2-coumaranone (lactonase/human phosphate binding protein (9:1), in 50 mM Tris buffer, 1 mM NaCl, pH 8.0 at 25°C) [Renault 2010]; 73.3 mM-1 s-1 for 2-coumaranone (lactonase/human phosphate binding protein (1:1), in 50 mM Tris buffer, 1 mM NaCl, pH 8.0 at 25°C) [Renault 2010]; 1.11 mM-1 s-1 for homocysteine thiolactone (isozyme 192Q, in 50 mM HEPES (pH 7.4), 37°C) [Bayrak 2011]; 21.2 mM-1 s-1 for homocysteine thiolactone (isozyme 192R, in 50 mM HEPES (pH 7.4), 37°C) [Bayrak 2011]; 1.3 mM-1 s-1 for delta-valerolactone (mutant H115W, pH 8.3, 25°C) [Bajaj 2014]; 1.9 mM-1 s-1 for delta-valerolactone (mutant H115W/R192K, pH 8.3, 25°C) [Bajaj 2014]; 19.8 mM-1 s-1 for delta-valerolactone (wild-type, pH 8.3, 25°C) [Bajaj 2014]; 4 mM-1 s-1 for gamma-butyrolactone (at pH 7.0 and 30°C) [Le 2015]; 27.82 mM-1 s-1 for (R)-gamma-valerolactone (at pH 7.0 and 30°C) [Le 2015]
Specific activity in Homo sapiens: 0.0035 µmol/min/mg (pH 8.0, 25°C, substrate: DL-tetradecanoyl-homoserine lactone, purified recombinant enzyme) [Draganov 2005]; 0.0036 µmol/min/mg (pH 8.0, 25°C, substrate: DL-heptanoyl-homoserine lactone, purified recombinant enzyme) [Draganov 2005]; 0.0049 µmol/min/mg (pH 8.0, 25°C, substrate: DL-heptanoyl-homoserine lactone, purified recombinant enzyme) [Draganov 2005]; 0.011 µmol/min/mg (pH 8.0, 25°C, substrate: spironolactone, purified recombinant enzyme) [Draganov 2005]; 0.013 µmol/min/mg (pH 8.0, 25°C, substrate: canrenone, purified recombinant enzyme) [Draganov 2005]; 0.0167 µmol/min/mg (pH 8.0, 25°C, substrate: DL-dodecanoyl-homoserine lactone, purified recombinant enzyme) [Draganov 2005]; 0.0255 µmol/min/mg (pH 8.0, 25°C, substrate: DL-tetradecanoyl-homoserine lactone, purified recombinant enzyme) [Draganov 2005]; 0.0268 µmol/min/mg (pH 8.0, 25°C, substrate: DL-3-oxo-hexanoyl-homoserine lactone, purified recombinant enzyme) [Draganov 2005]; 0.0311 µmol/min/mg (pH 8.0, 25°C, substrate: DL-heptanoyl-homoserine lactone, purified recombinant enzyme) [Draganov 2005]; 0.0334 µmol/min/mg (pH 8.0, 25°C, substrate: DL-3-oxo-hexanoyl-homoserine lactone, purified recombinant enzyme) [Draganov 2005]; 0.0977 µmol/min/mg (pH 8.0, 25°C, substrate: DL-dodecanoyl-homoserine lactone, purified recombinant enzyme) [Draganov 2005]; 0.266 µmol/min/mg (pH 8.0, 25°C, substrate: lovastatin, purified recombinant enzyme) [Draganov 2005]; 0.4239 µmol/min/mg (pH 8.0, 25°C, substrate: DL-tetradecanoyl-homoserine lactone, purified recombinant enzyme) [Draganov 2005]; 0.4588 µmol/min/mg (pH 8.0, 25°C, substrate: DL-dodecanoyl-homoserine lactone, purified recombinant enzyme) [Draganov 2005]; 0.68 µmol/min/mg (pH 8.0, 25°C, substrate: gamma-phenyl-gamma-butyrolactone, purified recombinant enzyme) [Draganov 2005]; 0.81 µmol/min/mg (pH 8.0, 25°C, substrate: gamma-butyrolactone, purified recombinant enzyme) [Draganov 2005]; 1.83 µmol/min/mg (pH 8.0, 25°C, substrate: 5-hydroxy-6E,8Z,11Z,14Z-eicosatetraenoic acid 1,5-lactone, purified recombinant enzyme) [Draganov 2005]; 3.1 µmol/min/mg (pH 8.0, 25°C, substrate: dihydrocoumarin, purified recombinant enzyme) [Draganov 2005]; 6.2 µmol/min/mg (pH 8.0, 25°C, substrate: gamma-valerolactone, purified recombinant enzyme) [Draganov 2005]; 10.9 µmol/min/mg (pH 8.0, 25°C, substrate: 2-coumaranone, purified recombinant enzyme) [Draganov 2005]; 11.1 µmol/min/mg (pH 8.0, 25°C, substrate: delta-nonalactone, purified recombinant enzyme) [Draganov 2005]

References:
[Fishbein 1966a] Fishbein, W.N.; Bessman, S.P. Purification and properties of an enzyme in human blood and rat liver microsomes catalyzing the formation and hydrolysis of gamma-lactones. I. Tissue localization, stoichiometry, specificity, distinction from esterase (1966), J. Biol. Chem., 241, 4835-4841.
[Fishbein 1966b] Fishbein, W.N.; Bessman, S.P. Purification and properties of an enzyme in human blood and rat liver microsomes catalyzing the formation and hydrolysis of gamma-lactones. II. Metal ion effects, kinetics, and equilibria (1966), J. Biol. Chem., 241, 4842-4847.
[Billecke 2000] Billecke, S.; Draganov, D.; Counsell, R.; Stetson, P.; Watson, C.; Hsu, C.; La Du, B.N. Human serum paraoxonase (PON1) isozymes Q and R hydrolyze lactones and cyclic carbonate esters (2000), Drug Metab. Dispos., 28, 1335-1342.
[Lu 2005] Lu, H.; Zhu, J.; Zang, Y.; Ze, Y.; Qin, J. Cloning, high level expression of human paraoxonase-3 in Sf9 cells and pharmacological characterization of its product (2005), Biochem. Pharmacol., 70, 1019-1025.
[Gaidukov 2005] Gaidukov, L.; Tawfik, D.S. High affinity, stability, and lactonase activity of serum paraoxonase PON1 anchored on HDL with ApoA-I (2005), Biochemistry, 44, 11843-11854.
[Khersonsky 2005] Khersonsky, O.; Tawfik, D.S. Structure-reactivity studies of serum paraoxonase PON1 suggest that its native activity is lactonase (2005), Biochemistry, 44, 6371-6382.
[Khersonsky 2006] Khersonsky, O.; Tawfik, D.S. The histidine 115-histidine 134 dyad mediates the lactonase activity of mammalian serum paraoxonases (2006), J. Biol. Chem., 281, 7649-7656.
[Draganov 2005] Draganov, D.I.; Teiber, J.F.; Speelman, A.; Osawa, Y.; Sunahara, R.; La Du, B.N. Human paraoxonases (PON1, PON2, and PON3) are lactonases with overlapping and distinct substrate specificities (2005), J. Lipid Res., 46, 1239-1247.
[Lu 2006] Lu, H.; Zhu, J.; Zang, Y.; Ze, Y.; Qin, J. Cloning, purification, and refolding of human paraoxonase-3 expressed in Escherichia coli and its characterization (2006), Protein Expr. Purif., 46, 92-99.
[Gaidukov 2007] Gaidukov, L.; Tawfik, D.S. The development of human sera tests for HDL-bound serum PON1 and its lipolactonase activity (2007), J. Lipid Res., 48, 1637-1646.
[Tavori 2008] Tavori, H.; Khatib, S.; Aviram, M.; Vaya, J. Characterization of the PON1 active site using modeling simulation, in relation to PON1 lactonase activity (2008), Bioorg. Med. Chem., 16, 7504-7509.
[Liu 2008] Liu, Y.; Mackness, B.; Mackness, M. Comparison of the ability of paraoxonases 1 and 3 to attenuate the in vitro oxidation of low-density lipoprotein and reduce macrophage oxidative stress (2008), Free Radic. Biol. Med., 45, 743-748.
[Rock 2008] Rock, W.; Rosenblat, M.; Miller-Lotan, R.; Levy, A.P.; Elias, M.; Aviram, M. Consumption of wonderful variety pomegranate juice and extract by diabetic patients increases paraoxonase 1 association with high-density lipoprotein and stimulates its catalytic activities (2008), J. Agric. Food Chem., 56, 8704-8713.
[Stoltz 2008] Stoltz, D.A.; Ozer, E.A.; Taft, P.J.; Barry, M.; Liu, L.; Kiss, P.J.; Moninger, T.O.; Parsek, M.R.; Zabner, J. Drosophila are protected from Pseudomonas aeruginosa lethality by transgenic expression of paraoxonase-1 (2008), J. Clin. Invest., 118, 3123-3131.
[Hu 2009] Hu, X.; Jiang, X.; Lenz, D.E.; Cerasoli, D.M.; Wallqvist, A. In silico analyses of substrate interactions with human serum paraoxonase 1 (2009), Proteins, 75, 486-498.
[Nguyen 2009] Nguyen, S.D.; Hung, N.D.; Cheon-Ho, P.; Ree, K.M.; Dai-Eun, S. Oxidative inactivation of lactonase activity of purified human paraoxonase 1 (PON1) (2009), Biochim. Biophys. Acta, 1790, 155-160.
[Renault 2010] Renault, F.; Carus, T.; Clery-Barraud, C.; Elias, M.; Chabriere, E.; Masson, P.; Rochu, D. Integrative analytical approach by capillary electrophoresis and kinetics under high pressure optimized for deciphering intrinsic and extrinsic cofactors that modulate activity and stability of human paraoxonase (PON1) (2010), J. Chromatogr. B Analyt. Technol. Biomed. Life Sci., 878, 1346-1355.
[Bayrak 2011] Bayrak, A.; Bayrak, T.; Demirpence, E.; Kilinc, K. Differential hydrolysis of homocysteine thiolactone by purified human serum (192)Q and (192)R PON1 isoenzymes (2011), J. Chromatogr. B, 879, 49-55.
[Bajaj 2014] Bajaj, P.; Aggarwal, G.; Tripathy, R.K.; Pande, A.H. Interplay between amino acid residues at positions 192 and 115 in modulating hydrolytic activities of human paraoxonase 1 (2014), Biochimie, 105, 202-210.
[Rosenblat 2012] Rosenblat, M.; Ward, S.; Volkova, N.; Hayek, T.; Aviram, M. VLDL triglycerides inhibit HDL-associated paraoxonase 1 (PON1) activity: in vitro and in vivo studies (2012), Biofactors, 38, 292-299.
[Bajaj 2013] Bajaj, P.; Tripathy, R.K.; Aggarwal, G.; Pande, A.H. Characterization of human paraoxonase 1 variants suggest that His residues at 115 and 134 positions are not always needed for the lactonase/arylesterase activities of the enzyme (2013), Protein Sci., 22, 1799-1807.
[Tripathy 2017] Tripathy, R.K.; Aggarwal, G.; Bajaj, P.; Kathuria, D.; Bharatam, P.V.; Pande, A.H. Towards understanding the catalytic mechanism of human paraoxonase 1 experimental and in silico mutagenesis studies (2017), Appl. Biochem. Biotechnol., 182, 1642-1662 .
[Solmaz Avcikurt 2018] Solmaz Avcikurt, A.; Korkut, O. Effect of certain non-steroidal anti-inflammatory drugs on the paraoxonase 2 (PON2) in human monocytic cell line U937 (2018), Arch. Physiol. Biochem., 124, 378-382 .
[Arulkumar 2017] Arulkumar, M.; Vijayan, R.; Penislusshiyan, S.; Sathishkumar, P.; Angayarkanni, J.; Palvannan, T. Alteration of paraoxonase, arylesterase and lactonase activities in people around fluoride endemic area of Tamil Nadu, India (2017), Clin. Chim. Acta, 471, 206-215 .
[Bizon 2018] Bizon, A.; Milnerowicz, H. The effect of divalent metal chelators and cadmium on serum phosphotriesterase, lactonase and arylesterase activities of paraoxonase 1 (2018), Environ. Toxicol. Pharmacol., 58, 77-83 .
[Zhang 2015] Zhang, Y.; Liu, H.; He, J.; Xu, K.; Bai, H.; Wang, Y.; Zhang, F.; Zhang, J.; Cheng, L.; Fan, P. Lactonase activity and status of paraoxonase 1 in Chinese women with polycystic ovarian syndrome (2015), Eur. J. Endocrinol., 172, 391-402 .
[Perla-Kajan 2018] Perla-Kajan, J.; Borowczyk, K.; Glowacki, R.; Nygard, O.; Jakubowski, H. Paraoxonase 1 Q192R genotype and activity affect homocysteine thiolactone levels in humans (2018), FASEB J., 32, 6019 .
[Le 2015] Le, Q.A.; Kim, S.; Chang, R.; Kim, Y.H. Insights into the lactonase mechanism of serum paraoxonase 1 (PON1) experimental and quantum mechanics/molecular mechanics (QM/MM) studies (2015), J. Phys. Chem. B, 119, 9571-9585 .